GNL3: innate immunity interactions
Curated in InnateDB. Organism: Homo sapiens.

- GNL3 physically associates with STAT3 (physical association). pull down, epithelial cell, embryonic kidney cell line, PMID 21988832